Tivumecirnon besylate (USAN)
KEGG drug D12885

Properties
* Formula: C24H27Cl2F3N6O. C6H6O3S
* Exact mass: 700.1613
* Mol weight: 701.59

Efficacy
* Antineoplastic, Chemokine receptor 4 antagonist

Targets
* CCR4 (CD194)

Pathways of the targets
* Cytokine-cytokine receptor interaction (hsa04060)
* Chemokine signaling pathway (hsa04062)

Classification
* Target-based classification of drugs > Signaling molecules and receptors > Cytokine receptors > Chemokine receptors > CCR4 (CD194)

Comment
* Chemical structure group: DG03307

Cross-references
* CAS: 2641651-83-2
* PubChem: 497621298
